Polybromo-associated SWI/SNF ATP-dependent chromatin remodeling complex, ACTL6A variant
Organism: Mus musculus
Complex Portal accession: CPX-1248
Also called: pBAF complex; Polybromo-associated SWI/SNF ATP-dependent chromatin remodelling complex; Polybromo-associated SWI/SNF complex; Polybromo-associated SWI/SNF ATP-dependent chromatin remodeling complex; Polybromo-associated BAF ATP-dependent chromatin remodelling complex; SWI/SNF-B complex; Polybromo-associated SWItch/Sucrose Non-Fermentable complex; Polybromo-associated BAF complex; Polybromo-associated BRG1-associated factors complex; Polybromo-associated BRM-associated factors complex; Polybromo-associated mSWI/SNF complex

An ATP-dependent chromatin remodeling complex which is recruited to tissue- and lineage-specific promoters and enhancers of target genes and then alters chromatin structure. The precise process is undefined but the complex appears to reduce the superhelicity of the promoter region DNA around nucleosomes and may produce short DNA loops that are detached from the the nucleosomes, enabling access to the promoter region for a range of transcription factors and the pre-initiation complex (PIC). The complex also plays a role in double-strand break and nucleotide excision repair mechanisms and in the decatenation of newly replicated sister chromatids, a requirement for proper chromosome segregation during mitosis. Also targeted to chromatin by phosphatidylinositol-4,5-bisphosphate which promotes the complex binding to actin filaments. The complex additionally interacts with a range of nuclear receptors and the vitamin D receptor (Vdr, P48281) via Smarcd subunits. pBAF complexes facilitate the ligand-dependant transcriptional activation of target genes by nuclear hormone receptors and regulates cell differentiation, esp. in cardiac development. Acts as transcriptional repressor of neuronal genes in non-neuronal cells by interacting with the REST repressor complex and histone deacetylases (HDACs). The SWI/SNF complexes have been reported as consisting of 8 to 14 subunits. pBAF exists in two variants, containing either Actl6a (this complex) or Actl6b (CPX-1250) subunit. Subunit Brd7 may be restricted to pBAF complexes in embryonic stem cells and not present in differentiated cells. The alternative ATPase, Smarca2/Brm (Q6DIC0), does not occur in the pBAF complexes. Smarcd1 (Baf60a) and Smarcd2 (Baf60b) may not co-occur. It is not clear if Bcl7a (Q9CXE2), Bcl7b (Q921K9), Bcl7c (O08664) or Smarcd3 (Q6P9Z1) are part of any pBAF variants. Mutations in several subunits affect tissue and developmental processes such as nervous system and cardiac development and maintenance of pluripotency resulting in tumorigenesis or the development of intellectual disorders.

Properties: MW approximately 2 MDa. May contain 2 instances of each subunit as calculated total MW for all subunits is approximately 1 MDa. While the complex is recruited to chromatin by lineage-specific transcription factors it also binds directly to the DNA via several of its subunits, such as Smarcb1 and Smarce1. Smarce1 also has DNA binding-bending activity.

Gene Ontology: kinetochore (GO:0000776); nuclear matrix (GO:0016363); regulation of G1/S transition of mitotic cell cycle (GO:2000045); positive regulation of double-strand break repair (GO:2000781); regulation of nucleotide-excision repair (GO:2000819); RSC-type complex (GO:0016586); chromatin remodeling (GO:0006338); double-stranded DNA binding (GO:0003690); ATPase activity (GO:0016887); chromatin (GO:0000785); regulation of mitotic metaphase/anaphase transition (GO:0030071); ATP binding (GO:0005524); DNA binding, bending (GO:0008301); phosphatidylinositol-4,5-bisphosphate binding (GO:0005546); positive regulation of cell differentiation (GO:0045597); positive regulation of T cell differentiation (GO:0045582); regulation of transcription from RNA polymerase II promoter (GO:0006357); regulation of G0 to G1 transition (GO:0070316); positive regulation of myoblast differentiation (GO:0045663); ATPase-dependent chromatin remodeler activity (GO:0140658)

Components:
1. Arid2 (AT-rich interactive domain-containing protein 2, UniProt E9Q7E2)
2. Smarce1 (SWI/SNF-related matrix-associated actin-dependent regulator of chromatin subfamily E member 1, UniProt O54941)
3. Brd7 (Bromodomain-containing protein 7, UniProt O88665)
4. Actb (Actin, cytoplasmic 1, UniProt P60710)
5. Smarcc1 (SWI/SNF complex subunit SMARCC1, UniProt P97496)
6. Smarca4 (SWI/SNF-related matrix-associated actin-dependent regulator of chromatin subfamily A member 4, UniProt Q3TKT4)
7. Smarcd1 (SWI/SNF-related matrix-associated actin-dependent regulator of chromatin subfamily D member 1, UniProt Q61466)
8. Smarcc2 (SWI/SNF complex subunit SMARCC2, UniProt Q6PDG5)
9. Pbrm1 (Protein polybromo-1, UniProt Q8BSQ9)
10. Smarcd2 (SWI/SNF-related matrix-associated actin-dependent regulator of chromatin subfamily D member 2, UniProt Q99JR8)
11. Phf10 (PHD finger protein 10, UniProt Q9D8M7)
12. Smarcb1 (SWI/SNF-related matrix-associated actin-dependent regulator of chromatin subfamily B member 1, UniProt Q9Z0H3)
13. Actl6a (Actin-like protein 6A, UniProt Q9Z2N8)

EC: 3.6.4
Evidence: biological system reconstruction evidence based on inference from background scientific knowledge used in manual assertion (ECO:0005547)
References: PMID 11790558, PMID 18809673, PMID 23644491, PMID 11073988, PMID 9843504, PMID 28408647, PMID 10884406, PMID 9845365, PMID 12620226